Pathway figure: Role of O-GlcNAcylation in CCA-relevant oncogenic pathways, including cell proliferation, metastasis, metabolic reprogramming and angiogenesis
Paper: O-GlcNAcylation as an emerging molecular target for cholangiocarcinoma therapy (Review). Purin Charoensuksai, et al. Oncol Rep. 2025 Oct;54(4). PMC12308815, F4
Text mining of the figure suggests these Homo sapiens genes: MTOR, MDM2, FOXO3, RACK1, FOXM1, G6PD, PGK1, CTNNB1, IDH2, UAP1, SRPK2, ACSL4, FASN, OGT, AGER

Caption: Schematic representation of the role of O-GlcNAcylation in CCA-relevant oncogenic pathways, including cell proliferation, metastasis, metabolic reprogramming and angiogenesis. Oncogenic regulators that exhibit a positive feed-forward relationship with OGT and/or O-GlcNAcylation, contributing to CCA progression and survival, are highlighted in red. Figure constructed using BioRender (biorender.com/). CCA, cholangiocarcinoma; OGT, O-GlcNAc transferase; MDM2, mouse double minute 2 homolog; PDK, pyruvate dehydrogenase kinase; PDH, pyruvate dehydrogenase; OxPhos, oxidative phosphorylation; TCA, tricarboxylic acid cycle; PGK, phosphoglycerate kinase; PPP, pentose phosphate pathway; PKM2, pyruvate kinase M2; G6PD, glucose-6-phosphate dehydrogenase; PFK, phosphofructokinase; AGER, advanced glycosylation end product-specific receptor; UAP1, UDP-N-acetylglucosamine pyrophosphorylase 1; HBP, hexosamine biosynthesis pathway; IDH, isocitrate dehydrogenase; Glut, glucose transporter; FASN, fatty acid synthase; SREBP-1, sterol regulatory element-binding protein 1; ACSL4, acyl-CoA ligase 4; SRPK2, serine/arginine-rich protein kinase 2; GFAT, glutamine fructose-6-phosphate amidotransferase; RACK1, ribosomal receptor for activated C-kinase 1
